SynGO synapse annotation of Shank3
Organism: Rattus norvegicus
Type: Gene Ontology causal activity model
Rationale: Authors use an antibody which revealed multiple bands, as expected from the recognition of different Shank variants. Authors described that all prominent bands increased with age in hippocampal preparations as assessed by WB, and a band at 240kDa was very prominent in PSDII fractions prepared from forebrain, which they clarify is the final PSD isolate. Immunogold EM revealed that Shank3 is present in synapses at all ages (P2, P10, P35) reaching higher levels in adulthood. The immunogold labeling formed clusters within the PSD and also adjacent to it in all studied ages.. Experimental description: Studies described in this paper were done on hippocampus, mainly on stratum radiatum (apical dendrite subregion) of the CA1 region of the rat (two or three animals per age; see below), at postnatal days P2, P10, and P35.
Gene products: Shank3

Annotated activities:
1. activity of Shank3 [cell fractionation, electron microscopy, immunodetection assay, qualitative western immunoblotting: PMID 15894489]
   occurs in: postsynaptic density, intracellular component (part of glutamatergic synapse (part of hippocampal formation)) [PMID 15894489]